Redox regulation of Src by TGFB
TGFβ1 rapidly activates Src through a non-canonical redox signaling mechanism. Hongqiao Zhang, et al. Arch Biochem Biophys. ;568:1-7. PMC4339486, F7

Redox regulation of Src by TGF-β. (A) Location of cysteine residues in Src protein; (B) possible targets of redox regulation in Src activation pathway by TGF-β.
